VRT 532
Homo sapiens, Comparative Toxicogenomics Database, MeSH C535089

VRT 532 affects the folding of protein mutant form:
- CFTR (PMID 22074181)

VRT 532 results in increased activity of protein:
- CFTR (PMID 22074181)

VRT 532 results in increased activity of protein mutant form:
- CFTR (PMID 21724857)

Interactions in context:
- VRT 532 analog promotes the reaction [Colforsin results in increased activity of CFTR protein mutant form] (PMID 22074181)
- VRT 532 promotes the reaction [Colforsin results in increased activity of CFTR protein mutant form] (PMID 21724857)
- VRT 532 results in increased activity of and affects the transport of CFTR protein mutant form (PMID 22074181)
